Caption: Activated cells take up large amounts of glucose and glutamine and divert them to the pentose-phosphate pathway (PPP) and lipid biosynthesis, respectively. Coupled to an increased uptake of glycine, serine and branched chain amino acids (leucine, isoleucine and valine), which are required for protein synthesis, this diversion generates sufficient building blocks (nucleic acids, proteins and membranes) for proliferation. The increased generation of reactive oxygen species requires appropriate levels of antioxidants, most of which originate from the PPP. These metabolic changes generate bioactive metabolites that are secreted, and that also contribute to cell activation. Numerous signalling pathways are involved in metabolic changes in activated cells,. 3-PG, 3-phosphoglycerate; A-KG, α-ketoglutarate; AKT, protein kinase B; AMPK, AMP-activated protein kinase; CoA, coenzyme A; G6P, glucose-6-phosphate; HIF-1, hypoxia-inducible factor 1; L-AA, L-amino acid; LPA, lysophosphatidic acid; Myc, Myc proto-oncogene protein; p53, cellular tumour antigen p53; PI3K, phosphatidylinositol 4,5-bisphosphate 3-kinase; R5P, ribose-5-phosphate; S1P, sphingosine-1-phosphate; SREBP, sterol regulatory element-binding protein.
Paper: Metabolomics in rheumatic diseases: desperately seeking biomarkers. Monica Guma, et al. Nat Rev Rheumatol. ;12(5):269-281. PMC4963238, Figure 2
Pathway figure: Metabolomics in rheumatic diseases: desperately seeking biomarkers
